# Intracranial Meningioma
Organism: Homo sapiens
Source: DisGeNet, disease

Members (12):
AKT1, ALAD, BAP1, CST3, CSTB, CTSL, HES1, MLLT10, NF2, PGR, PTEN, SMO